Organism: Homo sapiens
Source: PhosphoSitePlus regulatory sites

Modified sites with a known effect (1):
- S204 phosphorylation: NSPLSPPsPRTKSRT | function: activity, induced; molecular association, regulation | process: carcinogenesis, induced; cell motility, induced; transcription, induced | protein binding: NFAT1 (induced) | PMID 34265397

Protein: NFATC2IP (nuclear factor of activated T cells 2 interacting protein)
Protein type: Transcription, coactivator/corepressor
UniProt: Q8NCF5
